Cldn8 (MGI:MGI:1859286)
GO-CAM causal activity model. Organism: Mus musculus.

Other statements:
- Cldn8 (located in basolateral plasma membrane (part of epithelial cell; part of colon)) [direct assay: PMID 16651389]
- Cldn8 (located in basolateral plasma membrane (part of ileum; part of epithelial cell)) [direct assay: PMID 16651389]
- Cldn8 (located in bicellular tight junction (part of epithelial cell; part of metanephros)) [direct assay: PMID 16520537]